ZDB-PUB-200424-1 enabled by adcy9 Drer
Organism: Danio rerio
Type: Gene Ontology causal activity model
Gene products: adcy9a

Activities:
1. activity of adcy9a [mutant phenotype: PMID 32321550]
   is causally upstream of or within heart development [mutant phenotype: PMID 32321550]